HTR2C
Type: protein
Organism: Homo sapiens
Identifier: P28335
Protein name: 5-hydroxytryptamine receptor 2C

Curated causal relations that act on it:
serotonin (small molecule) up-regulates the activity of HTR2C by chemical activation.
  Evidence (PMID 25601315; Homo sapiens, neuron): Serotonin or 5-hydroxytryptamine (5-HT) remains one of the most widely studied chemical messengers. Serotonin produces a myriad of physiological effects in humans, mediated through 14 distinct receptor subtypes, of which 13 are G protein coupled receptors (GPCRs), and one ligand-gated cation channel

serotonin(1+) (small molecule) up-regulates the activity of HTR2C by chemical activation.
  Evidence (PMID 31160049; Homo sapiens, HEK-293A cell; Ligand-GPCR dataset): Here we systematically quantified ligand-induced interactions between 148 GPCRs and all 11 unique G alpha subunit C-termini. For each receptor, we probed chimeric G alpha subunit activation via a transforming growth factor-alpha (TGF alpha) shedding response in HEK293 cells lacking endogenous Gq/11- and G12/13- signaling.   We defined positive coupling if any member of the subfamily scored LogRAi ≥ -1 and negative coupling if all of the members scored LogRAi < -1 (Figure 3A-B). ROC analysis gives AUC = 0.78 (Figure S4A) when considering high-confidence known coupling data and suggested a threshold of LogRAi ≥ -1.0 for defining true couplings.   The score associated to this interaction has a LogRAi ≥ -1.0.

agomelatine (chemical) down-regulates HTR2C by chemical inhibition.
  Evidence (Other; Homo sapiens; Selleck)